Calcifediol for Use in Treatment of Respiratory Disease
Calcifediol for Use in Treatment of Respiratory Disease. Marta Entrenas-Castillo, et al. Nutrients. 2022 Jun;14(12):2447. PMC9231174, F3

(a) Mechanisms for the induction of VDES-mediated antibacterial responses in monocytes. Pattern recognition receptors (TLR2/1) detect germs to induce the expression of CYP27B1 and VDR. The resulting intracrine system for vitamin D (blue arrows) converts calcifediol (25-hydroxyvitamin D (25OHD)) into calcitriol (1,25-dihydroxyvitamin D (1,25(OH)2D)), which then binds to the VDR and promotes transcriptional regulation. Responses to intracrine activation of the VDES (pink arrows) include the following: induction of antibacterial cathelicidin (CAMP) and β-defensin 2 (DEFB4); iron-regulating hepcidin (HAMP) suppression; promotion of autophagy; induction of NOD2 expression; feedback regulation of toll-like receptor expression (TLR); and increased destruction of bacteria. For some responses, accessory immune signals (MDP-noD2 binding and IL-1 responsiveness) cooperate with the intracrine VDES through nuclear factor κB (NF-κB) (white arrows). (b) Antiviral actions of the VDES and the innate immune response: autophagy/apoptosis. Autophagy is a fundamental biological process that maintains cellular homeostasis through the encapsulation of the intracellular membrane of damaged organelles and misfolded proteins. Autophagy is also an essential mechanism by which cells cope with viruses. Autophagic encapsulation of viral particles packages them for lysosomal degradation and subsequent presentation of antigens and adaptive antiviral immune responses. Therefore, autophagy may be highly sensitive to changes in serum 25(OH)D levels. The specific mechanisms that enable the VDES to promote autophagy involve downregulation of the mTOR pathway, which inhibits autophagy, and promotion of Beclin 1 and PI3KC3, key autophagy-driving enzymes. The upregulation of intracellular Ca and NO by VDES also stimulates the activity of PI3KC3 to promote autophagy.

Possible Homo sapiens genes, matched automatically to the figure's text: HAMP, TLR2, TLR4, IFNG, FGF23, CYP27B1, NOD2, MTOR
